Reaction: hexadecanoate + 1-monoacylglycerol (18:1(9Z)) = 1,2-Diacyl-sn-glycerol (1-(9Z)-octadecenoyl,2-hexadecanoyl, 18:1(9Z)/16:0) + H2O
Not balanced or not checked.

The same reaction in each source database:
- BiGG: H+ + Hexadecanoate (n-C16:0) + 1-monoacylglycerol (18:1(9Z)) = H2O H2O + 1,2-Diacyl-sn-glycerol (1-(9Z)-octadecenoyl,2-hexadecanoyl, 18:1(9Z)/16:0)

Names: Diacylglycerol acylhydrolase (18:1(9Z)/16:0)

Source identifiers: BiGG DAGAH_OLE_PALM_c
MetaNetX MNXR155541
